Curated chemical-gene interactions, Comparative Toxicogenomics Database
Organism: Mus musculus

The compound results in increased expression of mRNA:
- Bax, Fas (PMID 17268770)

The compound results in increased expression of protein:
- Bax, Fas (PMID 17268770)

The compound results in increased activity of protein:
- Casp3, Casp9 (PMID 17268770)

Effects on cell and tissue processes:
- the compound results in decreased spermatogenesis, in Testis (PMID 17268770)

Compound: acyline (MeSH C109238)
